CTNNA2 (catenin (cadherin-associated protein), alpha 2)
Signalling relations curated in SPIKE. Organism: Homo sapiens.

Member of: CTNNAs (family)